Regulon: sigE regulon
Species: Corynebacterium glutamicum ATCC 13032
Database: CoryneRegNet 7
Regulator gene: cg1271

Targets (1):
- rrmA (cg1266): predicted, PMID 18310037
